# CCDC62-ESR2 complex

Organism: Homo sapiens
Source: CORUM
Cell line: LNCaP cells
Purification: two hybrid; coimmunoprecipitation; chromatin immunoprecipitation assay; electrophoretic mobility shift assay
Reference: PMID 19126643

Formation of the CCDC62-ESR2 complex is dependent on ligand, e.g. estradiol (E2).

Subunits (2):
- CCDC62 (coiled-coil domain containing 62): Coiled-coil domain-containing protein 62
- ESR2 (estrogen receptor 2): Estrogen receptor beta

Functions: regulation of cell growth; nucleus; response to estradiol; cellular response to hormone stimulus; positive regulation of DNA-templated transcription
Drugs: Using luciferase reporter gene experiments in LNCaP cells and COS-1 cells, it was shown that estradiol (E2) increases the activity of the CCDC62-ESR2 complex (PMID: 19126643).
